Molecular Regulation of Yak Preadipocyte Differentiation and Proliferation by LncFAM200B and ceRNA Regulatory Network Analysis
Molecular Regulation of Yak Preadipocyte Differentiation and Proliferation by LncFAM200B and ceRNA Regulatory Network Analysis. Hongbiao Ran, et al. Cells. 2022 Aug;11(15):2366. PMC9368248, F6

The DEGs in Notch signal pathway and ubiquitin-mediated proteolysis pathway. The red box indicates the up-regulated genes in the pathway after lncFAM200B overexpression, and the green indicates down-regulation.

Text mining of the figure suggests these Homo sapiens genes: NCSTN, NUMB, PML, HES1, HES5, HEY, CDC20
